Bin1 (MGI:MGI:108092)
GO-CAM causal activity model. Organism: Mus musculus.

Annotated activities:
- Bin1 acts causally upstream of or within muscle cell differentiation [PMID 10036185]
- Bin1 has protein binding [PMID 8782822]
Other statements:
- Bin1 (located in nucleus) [PMID 8782822]